Reaction catalysed:
- oxalyl-CoA + H(+) = formyl-CoA + CO2
Rhea reactions: oxalyl-CoA + H(+) = formyl-CoA + CO2 (RHEA:19333)
Cofactors recorded on its proteins: thiamine diphosphate (3), Mg(2+) (2), a metal cation (1)
Pathways recorded on its proteins:
- Metabolic intermediate degradation; oxalate degradation; CO(2) and formate from oxalate (3)

Swiss-Prot proteins (3 in 3 organisms):
- Escherichia coli (strain K12): oxc (P0AFI0)
- Escherichia coli O157:H7: oxc (P0AFI1)
- Oxalobacter formigenes: oxc (P40149)

This is EC 4.1.1.8, oxalyl-CoA decarboxylase.
Other names: oxalyl-CoA carboxy-lyase
Class: Lyases (EC 4.-.-.-) > Carbon-carbon lyases (EC 4.1.-.-) > Carboxy-lyases (EC 4.1.1.-)
